Organism: Blochmanniella pennsylvanica (strain BPEN)

Member: 4-hydroxybenzoate octaprenyltransferase, gene ubiA (BPEN_025), UniProt Q494A7, EC 2.5.1.39
  all-trans-octaprenyl diphosphate + 4-hydroxybenzoate = 4-hydroxy-3-(all-trans-octaprenyl)benzoate + diphosphate [RHEA:27782]
  Cofactors: Mg(2+)
  Location: Cell inner membrane; Multi-pass membrane protein
  Function: Catalyzes the prenylation of para-hydroxybenzoate (PHB) with an all-trans polyprenyl group. Mediates the second step in the final reaction sequence of ubiquinone-8 (UQ-8) biosynthesis, which is the condensation of the polyisoprenoid side chain with PHB, generating the first membrane-bound Q intermediate 3-octaprenyl-4-hydroxybenzoate.
  Evidence for the pathway: by sequence model
Member: 3-octaprenyl-4-hydroxybenzoate carboxy-lyase, gene ubiD (BPEN_647), UniProt Q491V9, EC 4.1.1.98
  a 4-hydroxy-3-(all-trans-polyprenyl)benzoate + H(+) = a 2-(all-trans-polyprenyl)phenol + CO2 [RHEA:41680]
  Cofactors: prenylated FMN, Mn(2+)
  Location: Cell membrane; Peripheral membrane protein
  Function: Catalyzes the decarboxylation of 3-octaprenyl-4-hydroxy benzoate to 2-octaprenylphenol, an intermediate step in ubiquinone biosynthesis.
  Evidence for the pathway: by sequence model
Member: Ubiquinone/menaquinone biosynthesis C-methyltransferase UbiE, gene ubiE (BPEN_649), UniProt Q491V7, EC 2.1.1.163, 2.1.1.201
  a 2-demethylmenaquinol + S-adenosyl-L-methionine = a menaquinol + S-adenosyl-L-homocysteine + H(+) [RHEA:42640]
  a 2-methoxy-6-(all-trans-polyprenyl)benzene-1,4-diol + S-adenosyl-L-methionine = a 5-methoxy-2-methyl-3-(all-trans-polyprenyl)benzene-1,4-diol + S-adenosyl-L-homocysteine + H(+) [RHEA:28286]
  Evidence for the pathway: by sequence model
Regulator: Probable protein kinase UbiB, gene ubiB (BPEN_648), UniProt Q491V8, EC 2.7.-.-
  Location: Cell inner membrane; Multi-pass membrane protein
  Function: Is probably a protein kinase regulator of UbiI activity which is involved in aerobic coenzyme Q (ubiquinone) biosynthesis.

Pathway: ubiquinone biosynthesis (cofactor biosynthesis) in Blochmanniella pennsylvanica (strain BPEN).
